Relations of Homo sapiens PYCR3 in Comparative Toxicogenomics Database, through Pathway Commons
Gene-to-gene relations here were derived automatically, often by joining two papers through a shared chemical. They need not mean that one gene acts on the other.

PYCR3 has its expression controlled by PIK3CA [PMID 20453058].
PYCR3 is affected by 17beta-estradiol [PMID 31614463]; CGP 52608 [PMID 28238834]; Copper [PMID 20971185]; N(alpha)-methyl-L-tryptophan [PMID 31054353]; Selenium [PMID 19244175]; Vitamin E [PMID 19244175]; aristolochic acid A [PMID 33212167]; bisphenol A [PMID 29275510, 35598803]; cylindrospermopsin [PMID 24921660]; dioxygen [PMID 26516004]; ethyl methanesulfonate [PMID 23649840]; formaldehyde [PMID 23649840]; hydralazine [PMID 17183730]; iron dichloride [PMID 35984750]; ivermectin [PMID 32959892]; methotrexate [PMID 17400583]; methyl methanesulfonate [PMID 23649840]; methylmercury chloride [PMID 28001369]; sodium arsenite [PMID 34032870]; sunitinib [PMID 31533062]; urethane [PMID 28818685]; valproic acid [PMID 17183730, 29154799].
PYCR3 is in a complex with RORA.